Curcumin
Micropterus salmoides, Comparative Toxicogenomics Database, MeSH D003474

Interactions in context:
- Curcumin inhibits the reaction [Chlorpyrifos results in decreased expression of BCL2B mRNA] (PMID 33848913)
- Curcumin affects the reaction [Chlorpyrifos affects the expression of CASP3A protein] (PMID 33848913)
- Curcumin inhibits the reaction [Chlorpyrifos results in increased expression of CASP3A mRNA] (PMID 33848913)
- Curcumin affects the reaction [Chlorpyrifos results in increased expression of CAT mRNA] (PMID 33848913)
- Curcumin inhibits the reaction [Chlorpyrifos results in decreased activity of CAT protein] (PMID 33848913)
- Curcumin affects the reaction [Chlorpyrifos affects the expression of GPX1A mRNA] (PMID 33848913)
- Curcumin affects the reaction [Chlorpyrifos affects the expression of IL10 mRNA] (PMID 33848913)
- Curcumin affects the reaction [Chlorpyrifos affects the expression of KEAP1B mRNA] (PMID 33848913)
- Curcumin affects the reaction [Chlorpyrifos affects the expression of NFE2L2A mRNA] (PMID 33848913)
- Curcumin affects the reaction [Chlorpyrifos affects the expression of SOD1 mRNA] (PMID 33848913)
- Curcumin affects the reaction [Chlorpyrifos affects the expression of SOD2 mRNA] (PMID 33848913)
- Curcumin affects the reaction [Chlorpyrifos affects the expression of TGFB1A mRNA] (PMID 33848913)
- Curcumin inhibits the reaction [Chlorpyrifos results in increased expression of TNFA mRNA] (PMID 33848913)

Effects on cell and tissue processes:
- Curcumin affects the reaction [Chlorpyrifos affects acid phosphatase activity], in Gills (PMID 33848913)
- Curcumin affects the reaction [Chlorpyrifos affects acid phosphatase activity], in Intestines (PMID 33848913)
- Curcumin affects the reaction [Chlorpyrifos affects acid phosphatase activity], in Liver (PMID 33848913)
- Curcumin inhibits the reaction [Chlorpyrifos affects alkaline phosphatase activity], in Intestines (PMID 33848913)
- Curcumin inhibits the reaction [Chlorpyrifos results in decreased alkaline phosphatase activity], in Gills (PMID 33848913)
- Curcumin inhibits the reaction [Chlorpyrifos results in decreased alkaline phosphatase activity], in Liver (PMID 33848913)
- Curcumin inhibits the reaction [Chlorpyrifos affects glutathione peroxidase activity], in Gills (PMID 33848913)
- Curcumin inhibits the reaction [Chlorpyrifos affects glutathione peroxidase activity], in Intestines (PMID 33848913)
- Curcumin inhibits the reaction [Chlorpyrifos results in decreased glutathione peroxidase activity], in Liver (PMID 33848913)
- Curcumin inhibits the reaction [[Chlorpyrifos affects lipid catabolic process] which results in increased abundance of Malondialdehyde], in Gills (PMID 33848913)
- Curcumin inhibits the reaction [[Chlorpyrifos affects lipid catabolic process] which results in increased abundance of Malondialdehyde], in Intestines (PMID 33848913)
- Curcumin inhibits the reaction [[Chlorpyrifos affects lipid catabolic process] which results in increased abundance of Malondialdehyde], in Liver (PMID 33848913)
- Curcumin affects the reaction [Chlorpyrifos affects superoxide dismutase activity], in Liver (PMID 33848913)
- Curcumin affects the reaction [Chlorpyrifos results in increased superoxide dismutase activity], in Gills (PMID 33848913)
- Curcumin inhibits the reaction [Chlorpyrifos results in increased superoxide dismutase activity], in Intestines (PMID 33848913)
